# N-benzoyl-D-arginine-4-nitroanilide amidohydrolase
KEGG reaction R04113

Equation:
N-Benzoyl-D-arginine-4-nitroanilide + H2O <=> N-Benzoyl-D-arginine + 4-Nitroaniline

Compounds:
H2O (C00001, H2O)
4-Nitroaniline (C02126, C6H6N2O2)
N-Benzoyl-D-arginine (C03001, C13H18N4O3)
N-Benzoyl-D-arginine-4-nitroanilide (C04303, C19H22N6O4)

Substrate-product pairs:
N-Benzoyl-D-arginine / N-Benzoyl-D-arginine-4-nitroanilide (RC00141)
4-Nitroaniline / N-Benzoyl-D-arginine-4-nitroanilide (RC00416)

Enzymes:
D-benzoylarginine-4-nitroanilide amidase (EC 3.5.1.72)

Cross-references:
RHEA: 14424
